# Tetrahydropapaveroline
KEGG compound C06350
Also called: (R,S)-Norlaudanosoline; Norlaudanosoline

Properties
  Formula: C16H17NO4
  Exact mass: 287.1158
  Mol weight: 287.31

Reactions
  S-Adenosyl-L-methionine + Tetrahydropapaveroline <=> S-Adenosyl-L-homocysteine + 6-O-Methylnorlaudanosoline + H+ (R04715, EC 2.1.1.128)

Cross-references
  CAS: 4747-99-3
  PubChem: 8586
  ChEBI: 28770
  J-GLOBAL: J24.850I
